MNXR144668: Inositol phosphorylceramide synthase (ceramide-3, 26C), yeast-specific

Reaction: 100 N-(2-hydroxyhexacosanyl)-(4R)-hydroxysphinganine (MNXM63157) + 1-Phosphatidyl-myo-inositol (MNXM730340) = Inositol phosphorylceramide, ceramide-3 (26C), yeast-specific (MNXM8741) + 1,2-Diacylglycerol, yeast-specific (MNXM90149)
Not balanced or not checked.
Compounds:
- N-(2-hydroxyhexacosanyl)-(4R)-hydroxysphinganine (MNXM63157; chebi:52374), C44H89NO5, charge 0, SMILES CCCCCCCCCCCCCCCCCCCCCCCCC(O)C(=O)N[C@@H](CO)[C@H](O)[C@H](O)CCCCCCCCCCCCCC
- 1-Phosphatidyl-myo-inositol (MNXM730340; seedM:cpd11822)
- Inositol phosphorylceramide, ceramide-3 (26C), yeast-specific (MNXM8741; seedM:cpd15248)
- 1,2-Diacylglycerol, yeast-specific (MNXM90149; seedM:cpd15192)

The same reaction in each source database:
- ModelSEED rxn09594 (Inositol phosphorylceramide synthase (ceramide-3, 26C), yeast-specific; IPCS326_SC): 0.01 1-Phosphatidyl-myo-inositol + Ceramide-3 Phytosphingosine:n-C26:0OH) = 0.01 1,2-Diacylglycerol, yeast-specific + 0.01 Inositol phosphorylceramide, ceramide-3 (26C), yeast-specific
